Text mining of the figure suggests these Homo sapiens genes: FSTL3, SMAD2, SMAD3, SMAD4

Caption: Proposed model of the stimulatory effect of growth differentiation factor 8 (GDF8) on relative transwell cells in human trophoblast cells. GDF8 binds to a heterotetrameric receptor complex comprised of type I (ALK5) and type II receptors. Ligand-induced activation of the receptor complex results in the phosphorylation and activation of ALK5, leading to the activation of receptor-regulated SMAD2 and SMAD3. Phosphorylated SMAD2 and SMAD3 form a heterotrimeric complex with common SMAD4 that translocates into the nucleus where it binds the FSTL3 promoter and stimulates the transcription and secretion of FSTL3, which in turn promotes cell invasion of human trophoblast cells.
Paper: GDF8 Promotes the Cell Invasiveness in Human Trophoblasts by Upregulating the Expression of Follistatin-Like 3 Through the ALK5-SMAD2/3 Signaling Pathway. Jiamin Xie, et al. Front Cell Dev Biol. 2020;8:573781. PMC7655915, FIGURE 7
Pathway figure: Proposed model of the stimulatory effect of growth differentiation factor 8 (GDF8) on relative transwell cells in human trophoblast cells
